Pathway figure: Synthetic lethal interactions in SWI/SNF-mutant cancers with chemical tools for targeted cancer therapy
Paper: Exploiting vulnerabilities of SWI/SNF chromatin remodelling complexes for cancer therapy. Marek Wanior, et al. Oncogene. 2021;40(21):3637-3654. PMC8154588, F5
Text mining of the figure suggests these Homo sapiens genes: CDK6, CDK4, ACTB, SMARCA2, ATR, SRC, SMARCA4, EZH2, GCLC, SS18, SMARCB1, KDM2B, HDAC6, ARID1B, BRD9, UBE2C, MDM2, MDM4

Caption: Known synthetic lethal interactions in SWI/SNF-mutant cancers are shown in matching colours. In addition, the SWI/SNF-polycomb (PCR2/EZH2) epigenetic antagonism pathway is highlighted. Available chemical tools for each target involved in a synthetic lethal interaction in SWI/SNF-mutant cancers are listed. The red arrows highlight synthetic lethal interactions with other SWI/SNF chromatin remodelling complex subunits, whereas the black arrows mark reported vulnerabilities with other genes.
